# SEMA4D
Organism: Homo sapiens
Protein name: Semaphorin-4D

Receptors in cell-cell communication lists:
1. PLXNB2 (Plexin-B2): listed by Baccin 2019 (via LIANA), CellChatDB (via LIANA), CellChatDB v2, CellPhoneDB (via LIANA), CellPhoneDB v5, CellTalkDB, Cellinker (via LIANA), ConnectomeDB2025, EMBRACE (via LIANA), HPMR (via LIANA), ICELLNET (via LIANA), ICELLNET v2, LIANA consensus, LRdb, NicheNet v1, NicheNet v2, OmniPath ligrecextra, Ramilowski 2015, Raredon 2019, connectomeDB2020, iTALK; SEMA4 signalling; cell-cell contact; Signaling by Semaphorin; ligand-receptor; Semaphorin; plasma membrane ligand; inferred from the human pair; literature supported; stimulation; Semaphorins; PMID 27533782, 22325954, 11245885, 15330859, 26633812
2. PLXNB1 (Plexin-B1): listed by Baccin 2019 (via LIANA), CellChatDB (via LIANA), CellChatDB v2, CellPhoneDB v5, CellTalkDB, Cellinker (via LIANA), ConnectomeDB2025, EMBRACE (via LIANA), HPMR (via LIANA), ICELLNET (via LIANA), ICELLNET v2, LIANA consensus, LRdb, NicheNet v1, NicheNet v2, OmniPath ligrecextra, Ramilowski 2015, connectomeDB2020, iTALK; SEMA4 signalling; cell-cell contact; Signaling by Semaphorin; ligand-receptor; Semaphorin; plasma membrane ligand; literature supported; stimulation; PMID 27533782, 22325954, 11245885, 10520995, 12198496, 11937491, 17244710, 22189792, 24043639, 20877282
3. CD72 (B-cell differentiation antigen CD72): listed by Baccin 2019 (via LIANA), CellChatDB (via LIANA), CellChatDB v2, CellPhoneDB v5, CellTalkDB, Cellinker (via LIANA), ConnectomeDB2025, EMBRACE (via LIANA), ICELLNET (via LIANA), ICELLNET v2, LIANA consensus, LRdb, NicheNet v2, OmniPath ligrecextra, Ramilowski 2015, connectomeDB2020, iTALK; SEMA4 signalling; cell-cell contact; Signaling by Semaphorin; ligand-receptor; Semaphorin; plasma membrane ligand; literature supported; PMID 22325954, 29971044, 11114375, 12882840, 17244710
4. ERBB2 (Receptor tyrosine-protein kinase erbB-2): listed by Baccin 2019 (via LIANA), CellTalkDB, EMBRACE (via LIANA), LIANA consensus, LRdb, NicheNet v1, NicheNet v2, OmniPath ligrecextra, Ramilowski 2015, connectomeDB2020, iTALK; plasma membrane ligand; literature supported; predicted; PMID 15210733
5. MET (Hepatocyte growth factor receptor): listed by CellTalkDB, EMBRACE (via LIANA), LIANA consensus, LRdb, NicheNet v1, NicheNet v2, OmniPath ligrecextra, Ramilowski 2015, Raredon 2019, connectomeDB2020, iTALK; plasma membrane ligand; literature supported; stimulation; MET; PMID 12198496
6. PLXNB3 (Plexin-B3): listed by CellChatDB (via LIANA), CellChatDB v2, CellPhoneDB v5, Cellinker (via LIANA), ICELLNET v2, LIANA consensus, NicheNet v2; SEMA4 signalling; cell-cell contact; ligand-receptor; Semaphorin; PMID 27533782, 35922511
7. PTPRC (Receptor-type tyrosine-protein phosphatase C): listed by CellPhoneDB v5, ConnectomeDB2025, ICELLNET v2, NicheNet v1; Signaling by Semaphorin; ligand-receptor; Semaphorin; predicted; PMID 22325954, 8955171
8. MET+PLXNB1: listed by Baccin 2019 (via LIANA)
9. PLXNB1+ERBB2: listed by ICELLNET v2; Semaphorin; PMID 15210733
10. PLXNB1+MET: listed by ICELLNET v2; Semaphorin; PMID 12198496